Heme O biosynthesis in Wigglesworthia glossinidia brevipalpis

Class: Porphyrin-containing compound metabolism

Sub-pathway: heme O from protoheme
Step 1 of 1: Protoheme IX farnesyltransferase, gene cyoE (WIGBR1510), UniProt Q8D350, EC 2.5.1.141
  heme b + (2E,6E)-farnesyl diphosphate + H2O = Fe(II)-heme o + diphosphate [RHEA:28070]
  Location: Cell membrane; Multi-pass membrane protein
  Function: Converts heme B (protoheme IX) to heme O by substitution of the vinyl group on carbon 2 of heme B porphyrin ring with a hydroxyethyl farnesyl side group.
  Evidence for the pathway: by sequence model
